Signaling pathways downstream of the Toll/TLRs
The innate immune repertoire in Cnidaria - ancestral complexity and stochastic gene loss. David J Miller, et al. Genome Biol. 2007;8(4):R59-R59. PMC1896004, F4

Signaling pathways downstream of the Toll/TLRs. Pattern recognition, either indirectly or directly, by Toll/TLRs results in activation of NF-κB (vertebrates) or the Dif/Rel heterodimer (Drosophila) and thus transcription of appropriate immune response genes. At TRAF6, the classic Toll/TIR pathway (shown in the right branch) is linked to the JNK/p38 pathway (shown in the left branch) by the ECSIT protein, which acts as a regulator of MEKK-1 processing [35]. Components of both pathways downstream of Toll/TLRs are represented in the cnidarian datasets (Table 1). ECSIT may also act as a link between these and the TGF-b signaling pathway, since it forms complexes with BMP-pathway restricted Smads and is essential for regulation of the BMP-target gene Tlx2 [36]. All of the components of the TGF-b signaling pathway are also known from anthozoan cnidarians [13].

Possible Homo sapiens genes, matched automatically to the figure's text: TRAF6, ECSIT, MKKS, MYD88
